# Spro_0112 regulon

Organism: Serratia proteamaculans 568
Source: RegPrecise 3
Regulator type: Transcription factor
Size: 1 genes in 1 operons
Method: comparative genomics reconstruction; positions are relative to the first gene's start codon

Regulated operons:
- SSF55729. Sites: GACTGCGCCGT-(19)-AACTTTAATGG at -119 (score 6.5); AACTTTAATGG-(19)-TACTGCAATGA at -89 (score 6.3). Genes: SSF55729 (Spro_0113): Acetyltransferase, GNAT family.

Regulator family: GntR/MocR
Regulator locus tag: Spro_0112
Regulog: Spro_0112 - Enterobacteriales
